# Clidinium bromide (USP/INN)
KEGG drug D00716
Also called: Quarzan (TN)

Properties:
- Formula: C22H26NO3. Br
- Exact mass: 431.1096
- Mol weight: 432.35

Efficacy:
- Muscarinic acetylcholine receptor antagonist

Pathways of the targets:
- Neuroactive ligand-receptor interaction (hsa04080)
- Cholinergic synapse (hsa04725)
- Gastric acid secretion (hsa04971)

Class:
- Neuropsychiatric agent
- DG01491  Muscarinic cholinergic receptor antagonist

Classification:
- Drug groups > Neuropsychiatric agent > DG01491  Muscarinic cholinergic receptor antagonist
- Target-based classification of drugs > G Protein-coupled receptors > Rhodopsin family > Acetylcholine (muscarinic) > CHRM

Comment:
- Product (mixture): D10247<US>

Cross-references:
- CAS: 3485-62-9
- PubChem: 7847781
- ChEBI: 3744
- LigandBox: D00716
- NIKKAJI: J355.310H
